Organism: Mus musculus
Source: TRRUST v2
Content: regulatory links found by sentence-based text mining and checked by hand

Targets, direction not stated (1):
- Myf5 (myogenic factor 5): PMID 17301086

Transcription factor: Meox2 (mesenchyme homeobox 2)
